PNPLA6 (Homo sapiens): relations recorded in HumanCyc
The pairs below are inferred automatically from reactions and complexes. Any citations are for those, not for the pair itself.

PNPLA6 catalyses a step that follows the step catalysed by LCAT; OC90; PLA2G10; PLA2G12A; PLA2G1B [PMID 6352085]; PLA2G2A; PLA2G2D; PLA2G2E; PLA2G2F; PLA2G3; PLA2G4A [PMID 2002059]; PLA2G4B; PLA2G4C; PLA2G4D; PLA2G4E; PLA2G4F; PLA2G5; PLA2G6; PLAAT3 [PMID 12514188, 15044461, 16799181, 17015841, 18086666, 22605381 and 3 more]; PLB1; PNPLA8.
PNPLA6 controls consumption of 1-O-acyl-sn-glycero-3-phosphocholine(1+).
PNPLA6 controls production of carboxylic acid anion; choline alfoscerate [PMID 12514188, 15044461, 16799181, 17015841, 18086666, 25528375].